isoeugenol
Mus musculus, Comparative Toxicogenomics Database, MeSH C036643

Isoeugenol results in increased secretion of protein:
- Ifng, Il2, Il6, Tnf (PMID 22245253)

Isoeugenol results in increased expression of protein:
- Cxcl2, Il1a (PMID 23178550)

Isoeugenol results in increased expression of mRNA:
- Hmox1, Txnrd1 (PMID 23445166)

Interactions in context:
- isoeugenol inhibits the reaction [[Tetradecanoylphorbol Acetate co-treated with Ionomycin] results in increased expression of IL2 mRNA] (PMID 17630204)
- isoeugenol inhibits the reaction [[Tetradecanoylphorbol Acetate co-treated with Ionomycin] results in increased secretion of IL2 protein] (PMID 17630204)
- isoeugenol inhibits the reaction [Lipopolysaccharides results in increased phosphorylation of MAPK1 protein] (PMID 17698059)
- MAPK1 protein affects the reaction [isoeugenol affects the expression of NOS2] (PMID 17698059)
- isoeugenol inhibits the reaction [Lipopolysaccharides results in increased phosphorylation of MAPK3 protein] (PMID 17698059)
- MAPK3 protein affects the reaction [isoeugenol affects the expression of NOS2] (PMID 17698059)
- isoeugenol inhibits the reaction [Lipopolysaccharides results in increased degradation of NFKBIA protein] (PMID 17698059)
- NFKBIA protein affects the reaction [isoeugenol affects the expression of NOS2] (PMID 17698059)
- isoeugenol inhibits the reaction [Lipopolysaccharides results in increased expression of NOS2 mRNA] (PMID 17698059)
- isoeugenol inhibits the reaction [Lipopolysaccharides results in increased expression of NOS2 protein] (PMID 17698059)
- isoeugenol binds to and results in decreased activity of OR5D18 protein (PMID 15574817)
- isoeugenol binds to and results in increased activity of OR5D18 protein (PMID 21142015)
- isoeugenol inhibits the reaction [Lipopolysaccharides affects the localization of RELA protein] (PMID 17698059)

Effects on cell and tissue processes:
- isoeugenol results in increased positive regulation of lymphocyte proliferation, in Lymph Nodes (PMID 33301901)
